Organism: Thermococcus onnurineus (strain NA1)

Member: Pyridoxal 5'-phosphate synthase subunit PdxS, gene pdxS (TON_1890), UniProt B6YVQ7, EC 4.3.3.6
  aldehydo-D-ribose 5-phosphate + D-glyceraldehyde 3-phosphate + L-glutamine = pyridoxal 5'-phosphate + L-glutamate + phosphate + 3 H2O + H(+) [RHEA:31507]
  Evidence for the pathway: by sequence model
Member: Pyridoxal 5'-phosphate synthase subunit PdxT, gene pdxT (TON_1891), UniProt B6YVQ8, EC 4.3.3.6, 3.5.1.2
  aldehydo-D-ribose 5-phosphate + D-glyceraldehyde 3-phosphate + L-glutamine = pyridoxal 5'-phosphate + L-glutamate + phosphate + 3 H2O + H(+) [RHEA:31507]
  L-glutamine + H2O = L-glutamate + NH4(+) [RHEA:15889]
  Evidence for the pathway: by sequence model

Pathway: pyridoxal 5'-phosphate biosynthesis (cofactor biosynthesis) in Thermococcus onnurineus (strain NA1).
